Reaction: 2-Oxoadipate + Ammonia + NADP+ <=> 2-Aminomuconate + NADPH + H+ + H2O
KEGG reaction R01938

Equation
2-Oxoadipate + Ammonia + NADP+ <=> 2-Aminomuconate + NADPH + H+ + H2O

Compounds
  H2O (C00001, H2O)
  NADPH (C00005, C21H30N7O17P3)
  NADP+ (C00006, C21H29N7O17P3)
  Ammonia (C00014, NH3)
  H+ (C00080, H)
  2-Oxoadipate (C00322, C6H8O5)
  2-Aminomuconate (C02220, C6H7NO4)

Substrate-product pairs
  NADPH / NADP+ (RC00001)
  2-Oxoadipate / 2-Aminomuconate (RC00208)

Pathways
  Tryptophan metabolism (map00380)
  Metabolic pathways (map01100)

Enzymes
  (EC 1.5.1.-)

Comment
  NADH (see R01937)
  possibly multi-step reaction

References
  NISHIZUKA Y et al. STUDIES ON THE METABOLISM OF THE BENZENE RING OF TRYPTOPHAN IN MAMMALIAN TISSUES. I. ENZYMIC FORMATION OF GLUTARIC ACID FROM 3-HYDROXYANTHRANILIC ACID. J Biol Chem 240:733-9 (1965) PMID:14275129
